S-adenosyl-L-methionine biosynthesis in Streptomyces fradiae (Streptomyces roseoflavus)

Class: Amino-acid biosynthesis

Sub-pathway: S-adenosyl-L-methionine from L-methionine
Step 1 of 1: S-adenosylmethionine synthase, gene metK, UniProt Q938W7, EC 2.5.1.6
  L-methionine + ATP + H2O = S-adenosyl-L-methionine + phosphate + diphosphate [RHEA:21080]
  Cofactors: Mg(2+), K(+)
  Location: Cytoplasm
  Function: Catalyzes the formation of S-adenosylmethionine (AdoMet) from methionine and ATP. The overall synthetic reaction is composed of two sequential steps, AdoMet formation and the subsequent tripolyphosphate hydrolysis which occurs prior to release of AdoMet from the enzyme.
  Evidence for the pathway: by sequence model
